Target: plexin D1
Class: protein
Family: Neuropilins and Plexins
Genes: human PLXND1; mouse Plxnd1; rat Plxnd1

Ligands:
- D1SP (inhibitor, inhibition; human; PMID 39748059)